Reaction: CO2 (MNXM13) + acetyl phosphate (MNXM280) + H2O2 (MNXM732620) = pyruvate (MNXM23) + O2 (MNXM735438) + phosphate (MNXM9) + H2O (WATER)
Not balanced or not checked.
Compounds:
- CO2 (MNXM13; chebi:16526), CO2, charge 0, SMILES O=C=O
- acetyl phosphate (MNXM280; chebi:22191), C2H3O5P, charge -2, SMILES CC(=O)OP(=O)([O-])[O-]
- H2O2 (MNXM732620; chebi:16240), H2O2, charge 0, SMILES [H]OO[H]
- pyruvate (MNXM23; chebi:15361), C3H3O3, charge -1, SMILES CC(=O)C(=O)[O-]
- O2 (MNXM735438; chebi:15379), O2, charge 0, SMILES O=O
- phosphate (MNXM9; chebi:43474), HO4P, charge -2, SMILES [H]OP(=O)([O-])[O-]
- H2O (WATER; mnx:WATER), H2O, charge 0, SMILES [H]O[H]

The same reaction in each source database:
- ModelSEED: H2O + O2 + Phosphate + Pyruvate = CO2 + H2O2 + Acetylphosphate

Names: pyruvate oxidase; rll_332

Source identifiers: ModelSEED rxn11175
MetaNetX MNXR146883
